ricinine degradation

1 reaction in ModelSEED biochemistry, ordered through shared intermediates.

1. Ricinine aminohydrolase (rxn02567): 2 H2O + Ricinine => NH3 + 3-Carboxy-4-methoxy-N-methyl-2-pyridone. EC 3.5.5.2

Classes: Alkaloid Biosynthesis; Nitrogen-Containing Secondary Compound Biosynthesis; Secondary Metabolite Biosynthesis